MIBiG BGC0000128: pyoluteorin

Organism: Pseudomonas sp. M18 (NCBI taxon 228095)
Biosynthetic class: PKS
Locus: AY394844.4
Annotation: completeness unknown, quality questionable.

Compounds
pyoluteorin: C11H7Cl2NO3, 270.9803 Da; SMILES C1=CC(=C(C(=C1)O)C(=O)C2=CC(=C(N2)Cl)Cl)O; database ids pubchem:33137

Genes, in cluster order
pltM (AAQ90171.1; 281 aa, - strand): putative halogenase. predicted role: biosynthetic, additional; domains Trp_halogenase
pltR (AAQ90169.1; 343 aa, - strand): PltR. predicted role: regulatory
pltL (AAQ90170.1; 88 aa, + strand): PltL. predicted role: biosynthetic, additional; domain order PP-binding
pltA (AAQ90172.1; 449 aa, + strand): putative halogenase. predicted role: biosynthetic, additional; domains Trp_halogenase
pltB (AAQ90173.1; 2421 aa, + strand): polyketide synthase type I. predicted role: biosynthetic; domain order PKS_KS(Hybrid-KS) - PKS_AT - PKS_PP - PKS_KS(Hybrid-KS) - PKS_KR - PKS_PP
pltC (AAQ90174.1; 1739 aa, + strand): polyketide synthase type I. predicted role: biosynthetic; domain order PKS_KS(Hybrid-KS) - PKS_AT - PKS_KR - PP-binding
pltD (AAQ90175.1; 545 aa, + strand): putative halogenase. predicted role: biosynthetic, additional
pltE (AAQ90176.1; 377 aa, + strand): putative acyl-CoA dehydrogenase. predicted role: biosynthetic, additional; domains Acyl-CoA_dh_N, Acyl-CoA_dh_M, Acyl-CoA_dh_1
pltF (AAQ90177.1; 497 aa, + strand): putative acyl-CoA synthetase. predicted role: biosynthetic, additional; domain order AMP-binding
pltG (AAQ90178.1; 264 aa, + strand): putative thioesterase. predicted role: biosynthetic, additional; domain order Thioesterase
pltZ (AAQ90179.1; 216 aa, - strand): PltZ. predicted role: regulatory
pltH (AAY59066.1; 336 aa, + strand): membrane fusion protein. predicted role: transport
pltI (AAY59067.1; 589 aa, + strand): ATP-binding protein. predicted role: transport
pltJ (AAY59068.1; 377 aa, + strand): inner membrane permease protein. predicted role: transport
pltK (AAY59069.1; 372 aa, + strand): inner membrane permease protein. predicted role: transport
pltN (AAY59070.1; 480 aa, + strand): outer membrane channel protein. predicted role: transport
pltO (AAY59071.1; 201 aa, + strand): probable transmembrane protein. predicted role: transport
AAY59072.1 (190 aa, - strand): hypothetical protein
AAY59073.1 (367 aa, - strand): bacterial extracellular solute-binding protein
AAY59074.1 (268 aa, + strand): transcriptional regulatory protein

References: PMID 15033239, PMID 16581203